Target: histone deacetylase 4
Class: enzyme
Family: Histone deacetylases (HDACs)
Genes: human HDAC4; mouse Hdac4; rat Hdac4

Ligands:
1. Approved drug: belinostat (inhibitor, inhibition, non-selective; pEC50 6.9; human; PMID 17868033)
2. Approved drug: belinostat (inhibitor, inhibition, non-selective; pKi 6.4; human; PMID 20139990)
3. Approved drug: givinostat (inhibitor, inhibition, non-selective; pKi 6.0; human; PMID 20139990)
4. Approved drug: givinostat (inhibitor, inhibition, non-selective; pEC50 7.3; human; PMID 17868033)
5. Approved drug: panobinostat (inhibitor, inhibition; pEC50 7.9; human; PMID 17868033)
6. Approved drug: romidepsin (inhibitor, inhibition; pKi 7.7; human; PMID 20139990)
7. tasquinimod (allosteric modulator, inhibition; pKd 7.5-8.0; human; PMID 23149916)
8. CUDC-101 (inhibitor, inhibition, non-selective; pIC50 7.9; human; PMID 20143778)
9. KA1010 (inhibitor, inhibition; pIC50 5.5; human; PMID 27222932)
10. TMP269 (inhibitor, inhibition; pIC50 6.8; human; PMID 23524983)
11. dacinostat (inhibitor, inhibition, non-selective; pKi 5.7; human; PMID 20139990)
12. martinostat (inhibitor, inhibition; pIC50 5.7; human; PMID 25203558)
13. quisinostat (inhibitor, inhibition; pIC50 9.2; human; PMID 19861438)
14. santacruzamate A (inhibitor, inhibition; pIC50 6.0; human; PMID 24164245)
15. scriptaid (inhibitor, inhibition; pKi 5.1; human; PMID 20139990)
16. trichostatin A (inhibitor, inhibition; pKi 5.8; human; PMID 20139990)